MNXR164169: reaction in the MetaNetX namespace

Reaction: a [LarE]-L-cysteine (MNXM1089774) + 1-(5-O-phospho-beta-D-ribofuranosyl)-5-(sulfanylcarbonyl)pyridinium-3-carbonyl adenylate (MNXM745226) = H(+) (MNXM1) + AMP (MNXM728294) + S-[1-(5-O-phospho-beta-D-ribofuranosyl)-5-(sulfanylcarbonyl)pyridinium-3-carbonyl]-L-cysteine residue (MNXM742097)
Mass and charge balanced.
Compounds:
- a [LarE]-L-cysteine (MNXM1089774; metacycM:LarE-L-cysteine), C3H5NOS*2, charge 0, SMILES [*]N[C@@H](CS)C([*])=O
- 1-(5-O-phospho-beta-D-ribofuranosyl)-5-(sulfanylcarbonyl)pyridinium-3-carbonyl adenylate (MNXM745226; chebi:137358), C22H23N6O16P2S, charge -3, SMILES NC1=NC=NC2=C1N=CN2[C@@H]1O[C@H](COP(=O)([O-])OC(=O)C2=CC(C(=O)[S-])=C[N+]([C@@H]3O[C@H](COP(=O)([O-])[O-])[C@@H](O)[C@H]3O)=C2)[C@@H](O)[C@H]1O
- H(+) (MNXM1; mnx:PROTON), H, charge 1, SMILES [H+]
- AMP (MNXM728294; chebi:456215), C10H12N5O7P, charge -2, SMILES NC1=NC=NC2=C1N=CN2[C@@H]1O[C@H](COP(=O)([O-])[O-])[C@@H](O)[C@H]1O
- S-[1-(5-O-phospho-beta-D-ribofuranosyl)-5-(sulfanylcarbonyl)pyridinium-3-carbonyl]-L-cysteine residue (MNXM742097; chebi:137357), C15H15N2O10PS2*2, charge -2, SMILES [*]N[C@@H](CSC(=O)C1=CC(C(=O)[S-])=C[N+]([C@@H]2O[C@H](COP(=O)([O-])[O-])[C@@H](O)[C@H]2O)=C1)C([*])=O

The same reaction in each source database:
- MetaCyc RXN-19048: a [LarE]-L-cysteine + 1-(5-O-phospho-beta-D-ribofuranosyl)-5-(sulfanylcarbonyl)pyridin-1-ium-3-carbonyl adenylate => a [LarE]-S-[1-(5-O-phosphono-beta-D-ribofuranosyl)-5-(sulfanylcarbonyl)pyridin-1-ium-3-carbonyl]-L-cysteine + AMP + H+
